Organism: Acidithiobacillus ferrooxidans (strain ATCC 23270 / DSM 14882 / CIP 104768 / NCIMB 8455) (Ferrobacillus ferrooxidans (strain ATCC 23270))

Sub-pathway: (S)-dihydroorotate from bicarbonate
Step 2 of 3: Aspartate carbamoyltransferase catalytic subunit, gene pyrB (AFE_3059), UniProt B7JAG8, EC 2.1.3.2
  carbamoyl phosphate + L-aspartate = N-carbamoyl-L-aspartate + phosphate + H(+) [RHEA:20013]
  Function: Catalyzes the condensation of carbamoyl phosphate and aspartate to form carbamoyl aspartate and inorganic phosphate, the committed step in the de novo pyrimidine nucleotide biosynthesis pathway.
  Evidence for the pathway: by sequence model

Sub-pathway: orotate from (S)-dihydroorotate (quinone route)
Step 1 of 1: Dihydroorotate dehydrogenase (quinone), gene pyrD (AFE_2264), UniProt B7J5Q1, EC 1.3.5.2
  (S)-dihydroorotate + a quinone = orotate + a quinol [RHEA:30187]
  Cofactors: FMN
  Location: Cell membrane; Peripheral membrane protein
  Function: Catalyzes the conversion of dihydroorotate to orotate with quinone as electron acceptor.
  Evidence for the pathway: by sequence model

Pathway: UMP biosynthesis via de novo pathway (pyrimidine metabolism) in Acidithiobacillus ferrooxidans (strain ATCC 23270 / DSM 14882 / CIP 104768 / NCIMB 8455) (Ferrobacillus ferrooxidans (strain ATCC 23270)).
